Relations of Homo sapiens HUS1B in Comparative Toxicogenomics Database, through Pathway Commons

HUS1B is affected by Licochalcone B [PMID 33647349]; benzo[a]pyrene [PMID 27901495]; butanal [PMID 26079696]; copper(II) sulfate [PMID 19549813]; crotonaldehyde [PMID 20471460]; methotrexate [PMID 24449571]; propanal [PMID 26079696]; silicon dioxide [PMID 25895662]; sodium arsenite [PMID 25879800, 29301061]; urethane [PMID 28818685].